Kinetic measurements of one enzymatic reaction
Methanocaldococcus jannaschii: sulfopyruvate decarboxylase (EC 4.1.1.79).
  - forward direction; recombinant; pH 7, 80 °C; Vmax 0.0008667 mol s^-1 g^-1, Km(3-Sulfopyruvate) 0.00064 M, concentration(3-Sulfopyruvate) 0.0005 to 0.0018 M

Reaction: 3-Sulfopyruvate <-> CO2 + Sulfoacetaldehyde (SABIO-RK)